# 2-hydroxydicarboxylate

SwissLipids class SLM:000782285.
Parent class: Dicarboxylates
Formula: C3HO5R2
SMILES: C(C(*C([O-])=O)(O)*)([O-])=O
ChEBI: CHEBI:167114
Lipid structures in the class: 2